Organisms with evidence: Streptomyces melanosporofaciens
Source: MetaCyc
The source copy stores no step order; order and directions below are inferred from shared metabolites.

Reaction steps:
1. geranylgeranyl diphosphate + H2O => cyclooctat-9-en-7-ol + diphosphate (EC 4.2.3.146)
   enzyme: cyclooctat-9-en-7-ol synthase [Streptomyces melanosporofaciens], encoded by cotB2 (C9K1X5); cofactors: Mg2+
2. cyclooctat-9-en-7-ol + oxygen + a reduced unknown electron carrier => cyclooctat-9-en-5,7-diol + H2O + an oxidized unknown electron carrier (EC 1.14.99.61)
   enzyme: octat-9-en-7-ol 5-monooxygenase [Streptomyces melanosporofaciens], encoded by cotB3 (C9K1X6)
3. cyclooctat-9-en-5,7-diol + oxygen + a reduced unknown electron carrier => cyclooctatin + H2O + an oxidized unknown electron carrier (EC 1.14.99.62)
   enzyme: cyclooctatin synthase [Streptomyces melanosporofaciens], encoded by cotB4 (C9K1X7)

Genes (3): cotB2, cotB3, cotB4

The pathway described above is: cyclooctatin biosynthesis

Identifier: PWY-7482
Pathway class: Diterpenoid Biosynthesis
Expected taxonomic range: Actinobacteria
